Type: synthetic organic

Targets:
1. bromodomain containing 2 [BRD2] (inhibitor, inhibition; pKd 5.8; human; PMID 24533473)
2. bromodomain containing 3 [BRD3] (inhibitor, inhibition; pKd 6.0; human; PMID 24533473)
3. bromodomain containing 4 [BRD4] (inhibitor, inhibition; pKd 5.7; human; PMID 24533473)
4. phosphatidylinositol-4,5-bisphosphate 3-kinase catalytic subunit alpha [PIK3CA] (inhibitor, inhibition; pIC50 6.7; human; PMID 19297156, 23855836)
5. phosphatidylinositol-4,5-bisphosphate 3-kinase catalytic subunit beta [PIK3CB] (inhibitor, inhibition; pKd 6.6; human; PMID 24533473)
6. phosphatidylinositol-4,5-bisphosphate 3-kinase catalytic subunit beta [PIK3CB] (inhibitor, inhibition; pIC50 6.6; human; PMID 23855836)
7. phosphatidylinositol-4,5-bisphosphate 3-kinase catalytic subunit delta [PIK3CD] (inhibitor, inhibition; pKd 6.2; human; PMID 24533473)
8. phosphatidylinositol-4,5-bisphosphate 3-kinase catalytic subunit delta [PIK3CD] (inhibitor, inhibition; pIC50 6.7; human; PMID 23855836)
9. phosphatidylinositol-4,5-bisphosphate 3-kinase catalytic subunit gamma [PIK3CG] (inhibitor, inhibition; pIC50 5.5-5.9; human; PMID 19297156, 23855836)

Ligand: LY 294002